Organism: Homo sapiens

Steps in order:

Step 1. NICD2 binds RBPJ and MAML in the nucleus
NOTCH2(1697-2471) + RBPJ + MAML => NOTCH2 Coactivator Complex
Takes place in: nucleoplasm
In the nucleus, NICD2 forms a complex with RBPJ (CBF1, CSL) and MAML (mastermind). NICD2:RBPJ:MAML complex activates transcription from RBPJ-binding promoter elements (Wu et al. 2000).
Besides NICD2, RBPJ and MAML, NOTCH2 coactivator complex likely includes other proteins, shown as components of the NOTCH1 coactivator complex. Since disruption of the RBPJ:NCOR corepressor and MAML-mediated recruitment of transcriptional activators has not been studied in the context of NICD2, it is not shown here. More details are available in the pathway Signaling by NOTCH1.
Many NOTCH-regulated genes have paired RBPJ-binding sites in their promoters, in head-to-head arrangement, and require cooperative formation of dimeric NOTCH transcription complexes for transcriptional activation (Nam et al. 2007).
Where:
  MAML = any of MAML1, MAML2, MAML3, MAMLD1
  NOTCH2 Coactivator Complex = complex of NOTCH2(1697-2471), RBPJ, MAML
PMID: 11101851, 17284587
Follows, from another pathway: NICD2 traffics to the nucleus
Next: step 2, step 6, step 8, step 4

Step 2. NOTCH2 coactivator complex binds FCER2 promoter
NOTCH2 Coactivator Complex + FCER2 gene => NOTCH2 Coactivator Complex:FCER2 gene
Takes place in: nucleoplasm
The promoter of FCER2 (CD23A) contains several RBPJ (CSL i.e. CBF) binding sites that are occupied by RBPJ transcription complexes that contain NICD2, but not NICD1. The association of NICD2 with RBPJ promoter elements of FCER2 gene was demonstrated by electromobility shift assays on nuclear extracts of human B-cell chronic lymphocytic leukemia (B-CLL) cells (Hubmann et al. 2002).
Where:
  NOTCH2 Coactivator Complex:FCER2 gene = complex of NOTCH2 Coactivator Complex, FCER2 gene
PMID: 11986231
Next: step 3

Step 3. NOTCH2 stimulates transcription of FCER2 (CD23A)
FCER2 gene [nucleoplasm] => FCER2(1-321) [plasma membrane]
Positive regulators: NOTCH2 Coactivator Complex:FCER2 gene [nucleoplasm] (active unit: NOTCH2 Coactivator Complex)
Transient transfection of a human pre-B-cell line REH with a vector encoding recombinant rat NICD2 induces endogenous FCER2 transcription. Overexpression of FCER2 (CD23A) is a hallmark of B-cell chronic lymphocytic leukemia (B-CLL) and correlates with the malfunction of apoptosis, which is thought be an underlying mechanism of B-CLL development. The Epstein-Barr virus protein EBNA2 can also activate FCER2 transcription through RBPJ promoter elements, possibly by mimicking NOTCH2 signaling (Hubmann et al. 2002).
PMID: 11986231

Step 4. NOTCH2 coactivator complex binds HES1 promoter
NOTCH2 Coactivator Complex + HES1 gene => NOTCH2 Coactivator Complex:HES1 gene
Takes place in: nucleoplasm
NOTCH2 intracellular domain, NICD2, as a part of the NOTCH2 coactivator complex, binds RBPJ elements in the promoter of HES1 gene (Shimizu et al. 2002).
Where:
  NOTCH2 Coactivator Complex:HES1 gene = complex of NOTCH2 Coactivator Complex, HES1 gene
PMID: 11866432
Next: step 5

Step 5. NOTCH2 stimulates HES1 transcription
HES1 gene => HES1
Takes place in: nucleoplasm
Positive regulators: NOTCH2 Coactivator Complex:HES1 gene (active unit: NOTCH2 Coactivator Complex)
NOTCH2 coactivator complex bound to RBPJ elements in the promoter of HES1 gene stimulates HES1 transcription (Shimizu et al. 2002).
PMID: 11866432

Step 6. NOTCH2 coactivator complex and phosphorylated CREB1 bind GZMB promoter
GZMB Gene + NOTCH2 Coactivator Complex + phospho-CREB dimer + EP300 => NOTCH2 coactivator complex:p-S133-CREB1:EP300:GZMB Gene
Takes place in: nucleoplasm
GZMB (granzyme B) promoter contains several RBPJ binding elements (RBEs). NOTCH2 coactivator complex occupies the proximal RBE and at the same time interacts with phosphorylated CREB1, bound to an adjacent CRE site. EP300 transcriptional coactivator is also recruited to this complex through association with CREB1 (Maekawa et al. 2008).
Where:
  phospho-CREB dimer = complex of 2 p-S133-CREB1
  p-S133-CREB1: with O-phospho-L-serine at 133
  NOTCH2 coactivator complex:p-S133-CREB1:EP300:GZMB Gene = complex of GZMB Gene, NOTCH2 Coactivator Complex, phospho-CREB dimer, EP300
PMID: 18724371
Next: step 7

Step 7. NOTCH2 stimulates GZMB transcription
GZMB Gene [nucleoplasm] => GZMB [cytosol]
Positive regulators: NOTCH2 coactivator complex:p-S133-CREB1:EP300:GZMB Gene [nucleoplasm] (active unit: NOTCH2 Coactivator Complex, EP300, p-S133-CREB1)
NOTCH2 coactivator complex together with CREB1 and EP300 stimulates transcription of GZMB (granzyme B), which is important for the cytotoxic function of CD8+ T-cells (Maekawa et al. 2008).
PMID: 18724371

Step 8. NOTCH2 coactivator complex binds HES5 promoter
NOTCH2 Coactivator Complex + HES5 gene => NOTCH2 Coactivator Complex:HES5 gene
Takes place in: nucleoplasm
NOTCH2 intracellular domain, NICD2, as a part of the NOTCH2 coactivator complex, binds RBPJ elements in the promoter of HES5 gene (Shimizu et al. 2002).
Where:
  NOTCH2 Coactivator Complex:HES5 gene = complex of NOTCH2 Coactivator Complex, HES5 gene
PMID: 11866432
Next: step 9

Step 9. NOTCH2 stimulates transcription of HES5
HES5 gene => HES5
Takes place in: nucleoplasm
Positive regulators: NOTCH2 Coactivator Complex:HES5 gene (active unit: NOTCH2 Coactivator Complex)
NOTCH2 coactivator complex bound to HES5 promoter stimulates HES5 transcription (Shimizu et al. 2002).
PMID: 11866432

Members (12): CREB1, EP300, FCER2, GZMB, HES1, HES5, MAML1, MAML2, MAML3, MAMLD1, NOTCH2, RBPJ

Pathway: NOTCH2 intracellular domain regulates transcription
Reactome R-HSA-2197563

Part of: Signaling by NOTCH2

In the nucleus, NICD2 forms a complex with RBPJ (CBF1, CSL) and MAML (mastermind). NICD2:RBPJ:MAML complex activates transcription from RBPJ-binding promoter elements (RBEs) (Wu et al. 2000). Besides NICD2, RBPJ and MAML, NOTCH2 coactivator complex likely includes other proteins, shown as components of the NOTCH1 coactivator complex.
NOTCH2 coactivator complex directly stimulates transcription of HES1 and HES5 genes (Shimizu et al. 2002), both of which are known NOTCH1 targets.
The promoter of FCER2 (CD23A) contains several RBEs that are occupied by NOTCH2 but not NOTCH1 coactivator complexes, and NOTCH2 activation stimulates FCER2 transcription. Overexpression of FCER2 (CD23A) is a hallmark of B-cell chronic lymphocytic leukemia (B-CLL) and correlates with the malfunction of apoptosis, which is thought be an underlying mechanism of B-CLL development. The Epstein-Barr virus protein EBNA2 can also activate FCER2 transcription through RBEs, possibly by mimicking NOTCH2 signaling (Hubmann et al. 2002).
NOTCH2 coactivator complex occupies the proximal RBE of the GZMB (granzyme B) promoter and at the same time interacts with phosphorylated CREB1, bound to an adjacent CRE site. EP300 transcriptional coactivator is also recruited to this complex through association with CREB1 (Maekawa et al. 2008). NOTCH2 coactivator complex together with CREBP1 and EP300 stimulates transcription of GZMB (granzyme B), which is important for the cytotoxic function of CD8+ T-cells (Maekawa et al. 2008).
There are indications that NOTCH2 genetically interacts with hepatocyte nuclear factor 1-beta (HNF1B) in kidney development (Massa et al. 2013, Heliot et al. 2013) and with hepatocyte nuclear factor 6 (HNF6) in bile duct formation (Vanderpool et al. 2012), but the exact nature of these genetic interactions has not been defined.
PMID: 18724371, 11101851, 11866432, 23362349, 11986231, 21898486, 23362348